Possible Homo sapiens genes, matched automatically to the figure's text: BGN, BMP4, BMP5, SMAD1, SMAD2, SMAD3, BMP6, BMP2, BMP3, GDF7, BMP1, SMAD5, BMP7, BMP10, SMAD4, GDF3, GDF2, SMAD6, BMP8A, GDF6, BMP15, SMAD9, BMP8B, GDF5, GDF1, SMAD7

Caption: In this mechanism, during the osteogenic differentiation, the depletion of miR-185 upregulated Bgn expression, so as to activate the BMP/Smad1/5/8 signaling. The calvarial osteoblasts and mesenchymal stem cells (MSCs) of knockout (KO) mice exhibited increased osteogenic differentiation ability, and KO mice was protected during osteoporosis. miR-185, microRNA-185; Bgn, biglycan
Paper: Mmu-miR-185 depletion promotes osteogenic differentiation and suppresses bone loss in osteoporosis through the Bgn-mediated BMP/Smad pathway. Qi Cui, et al. Cell Death Dis. 2019 Mar;10(3):172. PMC6382812, F8
Pathway figure: Mmu-miR-185 depletion promotes osteogenic differentiation and suppresses bone loss in osteoporosis through the Bgn-mediated BMP/Smad pathway
